Organism: Homo sapiens
Source: DisGeNet, disease

Members (3):
IDH1, IDH2, PTEN

Category: Hemangioma, Intramuscular